Organism: Mus musculus

Ligands in cell-cell communication lists:
1. Bmp2 (Bone morphogenetic protein 2): listed by CellChatDB v2; BMP signalling; secreted signaling; KEGG: mmu04350; PMID 26893264
2. Bmp4 (Bone morphogenetic protein 4): listed by CellChatDB v2; BMP signalling; secreted signaling; KEGG: mmu04350; PMID 26893264
3. Bmp5 (Bone morphogenetic protein 5): listed by CellChatDB v2; BMP signalling; secreted signaling; KEGG: mmu04350; PMID 26893264
4. Bmp6 (Bone morphogenetic protein 6): listed by CellChatDB v2; BMP signalling; secreted signaling; KEGG: mmu04350; PMID 26893264
5. Bmp7 (Bone morphogenetic protein 7): listed by CellChatDB v2; BMP signalling; secreted signaling; KEGG: mmu04350; PMID 26893264
6. Bmp8a (Bone morphogenetic protein 8A): listed by CellChatDB v2; BMP signalling; secreted signaling; KEGG: mmu04350; PMID 26893264
7. Bmp8b (Bone morphogenetic protein 8B): listed by CellChatDB v2; BMP signalling; secreted signaling; KEGG: mmu04350; PMID 26893264
8. Gdf5 (Growth/differentiation factor 5): listed by CellChatDB v2; BMP signalling; secreted signaling; KEGG: mmu04350; PMID 26893264
9. Gdf6 (Growth/differentiation factor 6): listed by CellChatDB v2; BMP signalling; secreted signaling; KEGG: mmu04350; PMID 26893264
10. Gdf7 (Growth/differentiation factor 7): listed by CellChatDB v2; BMP signalling; secreted signaling; KEGG: mmu04350; PMID 26893264

Receptor: Bmpr1a+Acvr2b